Pyrimidine metabolism in an organism that the file does not name
Subsystem of OptFlux repository model iAL1006, a genome-scale metabolic model of an organism that the file does not name. It holds 44 reactions and 28 genes.

reaction | equation | compartment | EC | gene rule | PMID
(S)-dihydroorotate:oxygen oxidoreductase | (S)-dihydroorotate_C5H6N2O4 + O2_O2 ⇌ orotate_C5H4N2O4 + H2O2_H2O2 | mitochondria | 1.3.3.1 | Pc22g21410 | -
thymidine:phosphate deoxy-alpha-D-ribosyltransferase | thymine_C5H6N2O2 + 2-deoxyribose 1-phosphate_C5H11O7P ⇌ thymidine_C10H14N2O5 + phosphate_H3O4P | cytosol | 2.4.2.4 | Pc12g04650 | -
hydrogen-carbonate:L-glutamine amido-ligase (ADP-forming, carbamate-phosphorylating) | L-glutamine_C5H10N2O3 + 2 ATP_C10H16N5O13P3 + 2 H2O_H2O + CO2_CO2 → 2 ADP_C10H15N5O10P2 + phosphate_H3O4P + L-glutamate_C5H9NO4 + carbamoyl phosphate_CH4NO5P | mitochondria | 6.3.5.5 | Pc21g17970 and Pc22g20150 | -
dihydroorotate dehydrogenase | ubiquinone [mitochondria] + (S)-dihydroorotate_C5H6N2O4 [cytosol] → ubiquinol [mitochondria] + orotate_C5H4N2O4 [cytosol] | several | 1.3.5.2 | Pc22g21410 | -
orotidine-5'-phosphate:diphosphate-phospho-alpha-D-ribosyl-transferase | 5-phospho-alpha-D-ribose 1-diphosphate_C5H13O14P3 + orotate_C5H4N2O4 ⇌ orotidine 5'-phosphate_C10H13N2O11P + diphosphate_H4O7P2 | cytosol | 2.4.2.10 | Pc15g00490 | -
orotidine-5'-phosphate carboxy-lyase (UMP-forming) | orotidine 5'-phosphate_C10H13N2O11P → UMP_C9H13N2O9P + CO2_CO2 | cytosol | 4.1.1.23 | Pc13g04420 | -
hydrogen-carbonate:L-glutamine amido-ligase (ADP-forming, carbamate-phosphorylating) | 2 H2O_H2O + 2 ATP_C10H16N5O13P3 + L-glutamine_C5H10N2O3 + CO2_CO2 → phosphate_H3O4P + L-glutamate_C5H9NO4 + carbamoyl phosphate_CH4NO5P + 2 ADP_C10H15N5O10P2 | cytosol | 6.3.5.5 | Pc21g21940 | -
ATP:UMP phosphotransferase | UDP_C9H14N2O12P2 + ADP_C10H15N5O10P2 ⇌ UMP_C9H13N2O9P + ATP_C10H16N5O13P3 | cytosol | 2.7.4.22 | Pc21g04870 | -
ATP:uridine 5'-phosphotransferase | uridine_C9H12N2O6 + ATP_C10H16N5O13P3 → UMP_C9H13N2O9P + ADP_C10H15N5O10P2 | cytosol | 2.7.1.48 | Pc22g09180 | -
ATP:dTMP phosphotransferase | dTDP_C10H16N2O11P2 + ADP_C10H15N5O10P2 ⇌ ATP_C10H16N5O13P3 + dTMP_C10H15N2O8P | cytosol | 2.7.4.9 | Pc21g15930 | -
ribonucleoside-triphosphate reductase | ATP_C10H16N5O13P3 + thioredoxin dithiol_C6H9NO2S2R2 → H2O_H2O + dATP_C10H16N5O12P3 + thioredoxin disulfide_C6H7NO2S2R2 | cytosol | 1.17.4.2 | Pc21g07530 | -
(S)-dihydroorotate amidohydrolase | H2O_H2O + (S)-dihydroorotate_C5H6N2O4 ⇌ N-carbamoyl-L-aspartate_C5H8N2O5 | cytosol | 3.5.2.3 | Pc06g00380 | -
nucleoside triphosphatase | 3 H2O_H2O + dGTP_C10H16N5O13P3 → deoxyguanosine_C10H13N5O4 + 3 phosphate_H3O4P | cytosol | 3.6.1.15 | Pc20g13780 | -
UDP phosphohydrolase | H2O_H2O + UDP_C9H14N2O12P2 → phosphate_H3O4P + UMP_C9H13N2O9P | cytosol | 3.6.1.6 | Pc12g15040 or Pc21g11060 | -
GTP:uridine 5'-phosphotransferase | UMP_C9H13N2O9P + GDP_C10H15N5O11P2 ⇌ uridine_C9H12N2O6 + GTP_C10H16N5O14P3 | cytosol | 2.7.1.48 | Pc22g09180 | -
GTP:cytidine 5'-phosphotransferase | cytidine_C9H13N3O5 + GTP_C10H16N5O14P3 → GDP_C10H15N5O11P2 + CMP_C9H14N3O8P | cytosol | 2.7.1.48 | Pc22g09180 | -
uridylate kinase | CDP_C9H15N3O11P2 + ADP_C10H15N5O10P2 ⇌ CMP_C9H14N3O8P + ATP_C10H16N5O13P3 | cytosol | 2.7.4.14 | Pc21g04870 | -
ATP:dCMP phosphotransferase | ADP_C10H15N5O10P2 + dCDP_C9H15N3O10P2 ⇌ ATP_C10H16N5O13P3 + dCMP_C9H14N3O7P | cytosol | 2.7.4.14 | Pc21g04870 | -
UTP:ammonia ligase (ADP-forming) | NH3_H3N + ATP_C10H16N5O13P3 + UTP_C9H15N2O15P3 → CTP_C9H16N3O14P3 + phosphate_H3O4P + ADP_C10H15N5O10P2 | cytosol | 6.3.4.2 | Pc20g12420 or Pc13g07130 | -
nucleoside diphosphate kinase | dTTP_C10H17N2O14P3 + ADP_C10H15N5O10P2 ⇌ dTDP_C10H16N2O11P2 + ATP_C10H16N5O13P3 | cytosol | 2.7.4.6 | Pc21g15880 | -
UTP:L-glutamine amido-ligase (ADP-forming) | H2O_H2O + ATP_C10H16N5O13P3 + UTP_C9H15N2O15P3 + L-glutamine_C5H10N2O3 → CTP_C9H16N3O14P3 + phosphate_H3O4P + L-glutamate_C5H9NO4 + ADP_C10H15N5O10P2 | cytosol | 6.3.4.2 | Pc20g12420 or Pc13g07130 | -
ATP:dCDP phosphotransferase | dCTP_C9H16N3O13P3 + ADP_C10H15N5O10P2 ⇌ ATP_C10H16N5O13P3 + dCDP_C9H15N3O10P2 | cytosol | 2.7.4.6 | Pc21g15880 | -
ATP:dUDP phosphotransferase | dUTP_C9H15N2O14P3 + ADP_C10H15N5O10P2 ⇌ dUDP_C9H14N2O11P2 + ATP_C10H16N5O13P3 | cytosol | 2.7.4.6 | Pc21g15880 | -
ATP:CDP phosphotransferase | CTP_C9H16N3O14P3 + ADP_C10H15N5O10P2 ⇌ CDP_C9H15N3O11P2 + ATP_C10H16N5O13P3 | cytosol | 2.7.4.6 | Pc21g15880 | -
ATP:UDP phosphotransferase | ADP_C10H15N5O10P2 + UTP_C9H15N2O15P3 ⇌ ATP_C10H16N5O13P3 + UDP_C9H14N2O12P2 | cytosol | 2.7.4.6 | Pc21g15880 | -
ribonucleoside-triphosphate reductase | CTP_C9H16N3O14P3 + thioredoxin dithiol_C6H9NO2S2R2 → H2O_H2O + dCTP_C9H16N3O13P3 + thioredoxin disulfide_C6H7NO2S2R2 | cytosol | 1.17.4.2 | Pc21g07530 | -
uridine 5'-monophosphate phosphohydrolase | H2O_H2O + UMP_C9H13N2O9P → phosphate_H3O4P + uridine_C9H12N2O6 | cytosol | 3.1.3.5 | Pc22g00320 | -
uridine ribohydrolase | H2O_H2O + uridine_C9H12N2O6 → D-ribose_C5H10O5 + uracil_C4H4N2O2 | cytosol | 3.2.2.3 | Pc18g02220 | -
UMP:diphosphate phospho-alpha-D-ribosyltransferase | 5-phospho-alpha-D-ribose 1-diphosphate_C5H13O14P3 + uracil_C4H4N2O2 → UMP_C9H13N2O9P + diphosphate_H4O7P2 | cytosol | 2.4.2.9 | Pc21g01810 | -
uracil hydro-lyase (adding D-ribose 5-phosphate;pseudouridine-5'-phosphate-forming) | D-ribose 5-phosphate_C5H11O8P + uracil_C4H4N2O2 ⇌ H2O_H2O + pseudouridine 5'-phosphate_C9H13N2O9P | cytosol | 4.2.1.70 | Pc21g07460 or Pc13g14530 | -
cytidine-5'-monophosphate phosphohydrolase | H2O_H2O + CMP_C9H14N3O8P → phosphate_H3O4P + cytidine_C9H13N3O5 | cytosol | 3.1.3.5 | Pc22g00320 | -
cytidine aminohydrolase | H2O_H2O + cytidine_C9H13N3O5 → uridine_C9H12N2O6 + NH3_H3N | cytosol | 3.5.4.5 | Pc16g01040 | -
2'-deoxycytidine 5'-monophosphate phosphohydrolase | H2O_H2O + dCMP_C9H14N3O7P → phosphate_H3O4P + deoxycytidine_C9H13N3O4 | cytosol | 3.1.3.5 | Pc22g00320 | -
thymidylate 5'-phosphohydrolase | H2O_H2O + dTMP_C10H15N2O8P → thymidine_C10H14N2O5 + phosphate_H3O4P | cytosol | 3.1.3.5 | Pc22g00320 | -
2'-deoxyuridine 5'-monophosphate phosphohydrolase | H2O_H2O + dUMP_C9H13N2O8P → deoxyuridine_C9H12N2O5 + phosphate_H3O4P | cytosol | 3.1.3.5 | Pc22g00320 | -
cytosine aminohydrolase | H2O_H2O + cytosine_C4H5N3O → NH3_H3N + uracil_C4H4N2O2 | cytosol | 3.5.4.1 | Pc16g10090 | -
dUTP nucleotidohydrolase | H2O_H2O + dUTP_C9H15N2O14P3 → dUMP_C9H13N2O8P + diphosphate_H4O7P2 | cytosol | 3.6.1.23 | Pc22g25560 | -
5,10-methylenetetrahydrofolate:dUMP C-methyltransferase | 5,10-methylenetetrahydrofolate_C20H23N7O6 + dUMP_C9H13N2O8P → dihydrofolate_C19H21N7O6 + dTMP_C10H15N2O8P | cytosol | 2.1.1.45 | Pc13g06460 | -
nucleoside triphosphatase | 3 H2O_H2O + GTP_C10H16N5O14P3 → 3 phosphate_H3O4P + guanosine_C10H13N5O5 | cytosol | 3.6.1.15 | Pc20g13780 | -
cytidine-5'-monophosphate phosphoribohydrolase | H2O_H2O + CMP_C9H14N3O8P → D-ribose 5-phosphate_C5H11O8P + cytosine_C4H5N3O | cytosol | 3.2.2.10 | - | -
NADPH:oxidized-thioredoxin oxidoreductase | NADPH_C21H30N7O17P3 + thioredoxin disulfide_C6H7NO2S2R2 → NADP(+)_C21H28N7O17P3 + thioredoxin dithiol_C6H9NO2S2R2 | cytosol | 1.8.1.9 | Pc22g02940 | -
ribonucleoside-triphosphate reductase | thioredoxin dithiol_C6H9NO2S2R2 + GTP_C10H16N5O14P3 → H2O_H2O + dGTP_C10H16N5O13P3 + thioredoxin disulfide_C6H7NO2S2R2 | cytosol | 1.17.4.2 | Pc21g07530 | -
ribonucleoside-triphosphate reductase | UTP_C9H15N2O15P3 + thioredoxin dithiol_C6H9NO2S2R2 → H2O_H2O + dUTP_C9H15N2O14P3 + thioredoxin disulfide_C6H7NO2S2R2 | cytosol | 1.17.4.2 | Pc21g07530 | -
carbamoyl-phosphate:L-aspartate carbamoyltransferase | L-aspartate_C4H7NO4 + carbamoyl phosphate_CH4NO5P → N-carbamoyl-L-aspartate_C5H8N2O5 + phosphate_H3O4P | cytosol | 2.1.3.2 | (Pc22g20150 and Pc21g17970) or Pc21g21940 | -

Genes: Pc22g02940, Pc22g09180, Pc21g04870, Pc21g01810, Pc06g00380, Pc22g21410, Pc15g00490, Pc13g04420, Pc22g20150, Pc21g17970, Pc21g21940, Pc20g13780, Pc12g04650, Pc21g07530, Pc21g15930, Pc12g15040, Pc21g11060, Pc22g00320, Pc21g07460, Pc13g14530, Pc18g02220, Pc20g12420, Pc13g07130, Pc13g06460, Pc16g10090, Pc22g25560, Pc21g15880, Pc16g01040